Curated chemical-gene interactions, Comparative Toxicogenomics Database
Organism: Homo sapiens

The compound results in decreased activity of protein:
- TGFB1 (PMID 31652400)

Compound: mercuric acetate (MeSH C029823)
